Pathway: bile acid degradation
Organism: Clostridium scindens (strain ATCC 35704 / DSM 5676 / VPI 13733 / 19)

Class: Lipid metabolism

Member: 3-dehydro-bile acid delta(4,6)-reductase, gene baiN, UniProt B0NAQ4, EC 1.3.1.114
  3-oxocholan-24-oyl-CoA + NAD(+) = 3-oxochol-4-en-24-oyl-CoA + NADH + H(+) [RHEA:31735] PMID:29217478
  3-oxochol-4-en-24-oyl-CoA + NAD(+) = 3-oxochol-4,6-dien-24-oyl-CoA + NADH + H(+) [RHEA:56648] PMID:29217478
  12alpha-hydroxy-3-oxocholan-24-oyl-CoA + NAD(+) = 12alpha-hydroxy-3-oxochol-4-en-24-oyl-CoA + NADH + H(+) [RHEA:56652] PMID:29217478
  12alpha-hydroxy-3-oxochol-4-en-24-oyl-CoA + NAD(+) = 12alpha-hydroxy-3-oxochola-4,6-dien-24-oyl-CoA + NADH + H(+) [RHEA:56656] PMID:29217478
  Cofactors: FAD
  Evidence for the pathway: curator inference (PMID:29217478)
